EC 3.4.11.2: membrane alanyl aminopeptidase (BRENDA) (part 7 of 21)
Reaction: Release of an N-terminal amino acid, Xaa-/-Yaa- from a peptide, amide or arylamide. Xaa is preferably Ala, but may be most amino acids including Pro (slow action). When a terminal hydrophobic residue is followed by a prolyl residue, the two may be released as an intact Xaa-Pro dipeptide

Inhibitors (-) (continued):
- (S)-2-amino-N-((S)-1-(2-(hydroxyamino)-2-oxoethyl)-2,6-dioxopiperidin-3-yl)-3-phenylpropanamide (displays a substantial potential inhibitory effect on APN/CD13 activity more potently than bestatin. In the concentration range of 0.0008-0.5 mM, the mean optical density of APN/CD13 activity is reduced by 30%, 53.1%, 63.1%, 68.5%, and 70.8%, respectively, for a 30 min exposure and 37.2%, 56.7%, 66.5%, 73.8%, and 76.2%, respectively, for a 60 min exposure); Homo sapiens [Cui 2010]
- (S,E)-2-(3-(3,4-dimethoxyphenyl)acrylamido)-N1,N5-bis(2-fluorophenyl)pentanediamide; Sus scrofa [Li 2009b]
- (S,E)-2-(3-(3,4-dimethoxyphenyl)acrylamido)-N1,N5-bis(4-fluorophenyl)pentanediamide; Sus scrofa [Li 2009b]
- (S,E)-2-(3-(3,4-dimethoxyphenyl)acrylamido)-N1,N5-di-p-tolylpentanediamide; Sus scrofa [Li 2009b]
- (S,E)-2-[3-(3,4-dimethoxyphenyl)acrylamido]-N1,N5-[(R)-1,4-dimethoxy-1,4-dioxobutan]pentanediamide; Sus scrofa [Li 2009b]
- (S,E)-4-(3-(3,4-dimethoxyphenyl)acrylamido)-5-(2-fluorophenylamino)-5-oxopentanoic acid; Sus scrofa [Li 2009b]
- (S,E)-4-(3-(3,4-dimethoxyphenyl)acrylamido)-5-(2-methoxy-2-oxoethylamino)-5-oxopentanoic acid; Sus scrofa [Li 2009b]
- (S,E)-4-(3-(3,4-dimethoxyphenyl)acrylamido)-5-(4-fluorophenylamino)-5-oxopentanoic acid; Sus scrofa [Li 2009b]
- (S,E)-4-(3-(3,4-dimethoxyphenyl)acrylamido)-5-(ethylamino)-5-oxopentanoic acid; Sus scrofa [Li 2009b]
- (S,E)-4-(3-(3,4-dimethoxyphenyl)acrylamido)-5-(isopropylamino)-5-oxopentanoic acid; Sus scrofa [Li 2009b]
- (S,E)-4-(3-(3,4-dimethoxyphenyl)acrylamido)-5-(methylamino)-5-oxopentanoic acid; Sus scrofa [Li 2009b]
- (S,E)-4-(3-(3,4-dimethoxyphenyl)acrylamido)-5-oxo-5-(propylamino)pentanoic acid; Sus scrofa [Li 2009b]
- (S,E)-5-(2-chlorophenylamino)-4-(3-(3,4-dimethoxyphenyl)acrylamido)-5-oxopentanoic acid; Sus scrofa [Li 2009b]
- (S,E)-5-(3,5-difluorophenylamino)-4-(3-(3,4-dimethoxyphenyl)acrylamido)-5-oxopentanoic acid; Sus scrofa [Li 2009b]
- (S,E)-5-(3-chlorophenylamino)-4-(3-(3,4-dimethoxyphenyl)acrylamido)-5-oxopentanoic acid; Sus scrofa [Li 2009b]
- (S,E)-5-(4-bromophenylamino)-4-(3-(3,4-dimethoxyphenyl)acrylamido)-5-oxopentanoic acid; Sus scrofa [Li 2009b]
- (S,E)-5-(4-chlorophenylamino)-4-(3-(3,4-dimethoxyphenyl)acrylamido)-5-oxopentanoic acid; Sus scrofa [Li 2009b]
- (S,E)-5-(benzylamino)-4-(3-(3,4-dimethoxyphenyl)-acrylamido)-5-oxopentanoic acid; Sus scrofa [Li 2009b]
- (S,E)-5-(p-toluidino)-4-(3-(3,4-dimethoxyphenyl)acrylamido)-5-oxopentanoic acid; Sus scrofa [Li 2009b]
- (S,E)-N1,N5-bis(3,5-difluorophenyl)-2-(3-(3,4-dimethoxyphenyl)acrylamido)pentanediamide; Sus scrofa [Li 2009b]
- (S,E)-N1,N5-bis(4-bromophenyl)-2-(3-(3,4-dimethoxyphenyl)acrylamido)pentanediamide; Sus scrofa [Li 2009b]
- (S,E)-N1,N5-bis(4-chlorophenyl)-2-(3-(3,4-dimethoxyphenyl)acrylamido)pentanediamide; Sus scrofa [Li 2009b]
- 1,10-phenanthroline; Homo sapiens, Sus scrofa, Rattus norvegicus, Escherichia coli, Novosphingobium capsulatum, Streptomyces lividans, Eimeria tenella, Mus musculus, Trypanosoma congolense [Luciani 1998, Terashima 1995, Tate 1985, Yoshimoto 1988, Byun 2001, Butler 2004, Fetterer 2005, Kasman 2005, Vanderheyden 2006, Bhosale 2010, Nam 2010, Pillay 2013]
- 1,10-phenanthroline (0.005 mM, 5% residual activity); Streptomyces sp. [Hatanaka 2007]
- 1,10-phenanthroline (0.01 mM, complete inhibition); Brucella melitensis [Contreras-Rodriguez 2006]
- 1,10-phenanthroline (100% inhibition at 1 mM); Streptococcus salivarius, Homo sapiens [Midwinter R.G.; Pritchard 1994, Huang 1997]
- 1,10-phenanthroline (80% inhibition at 0.01 mM); Brucella melitensis [Contreras-Rodriguez 2003]
- 1,10-phenanthroline (92.5% inhibition at 1 mM); Homo sapiens [Kunii 2005]
- 1,10-phenanthroline (97% inhibition after 10 min at 10 mM); Bombyx mori [Hua 1998]
- 1,10-phenanthroline (99% inhibition at 0.4 mM, Ki: 0.067 mM); Homo sapiens [McClellan 1980]
- 1,10-phenanthroline (complete inhibition); Cucumis sativus [Yamauchi 2001]
- 1,10-phenanthroline (complete inhibition at 1 mM); Rattus norvegicus [Shibata 2016]
- 1,10-phenanthroline (isozyme APN1); Bombyx mori [Adang 2004]
- 1,10-phenanthroline (strong inhibition); Gallus gallus [Jamadar 2003]
- 1,10-phenanthroline (the inhibition is completely reversible by Zn2+, but not by other metal ions such as Mg2+ or Ca2+, partially by Co2+ or Mn2+); Mizuhopecten yessoensis [Umetsu 2003]
- 1,2,3,4-tetrahydronaphthalen-2-amine hydrochloride; Homo sapiens [Zhang 2008b]
- 1,4-dihydro-3H-isochromen-3-one; Homo sapiens [Zhang 2008b]
- 1,4-dihydro-3H-isothiochromen-3-one; Homo sapiens [Zhang 2008b]
- 1-(3-amino-1,2,3,4-tetrahydronaphthalen-2-yl)ethanone hydrochloride; Homo sapiens [Zhang 2008b]
- 1-amino-2-ethylbutylphosphonic acid monophenyl ester; Sus scrofa [Grzywa 2010b]
- 1-amino-2-methylbutylphosphonic acid monophenyl ester; Sus scrofa [Grzywa 2010b]
- 1-amino-2-methylpropyl(benzylcarbamoyl)phosphinic acid; Homo sapiens [Zhang 2008b]
- 1-amino-2-methylpropyl(hexylcarbamothioyl)phosphinic acid; Sus scrofa, Homo sapiens, Rattus norvegicus [Grzywa 2008, Zhang 2008b, Grzywa 2010a]
- 1-amino-2-methylpropyl(isobutylcarbamothioyl)phosphinic acid; Sus scrofa, Homo sapiens, Rattus norvegicus [Grzywa 2008, Zhang 2008b, Grzywa 2010a]
- 1-amino-2-methylpropyl(methylcarbamothioyl)phosphinic acid; Homo sapiens, Rattus norvegicus, Sus scrofa [Grzywa 2010a]
- 1-amino-2-methylpropyl(phenylcarbamoyl)phosphinic acid; Homo sapiens [Zhang 2008b]
- 1-amino-2-methylpropylphosphonic acid monophenyl ester; Sus scrofa [Grzywa 2010b]
- 1-amino-2-phenylethylphosphonic acid monophenyl ester; Sus scrofa [Grzywa 2010b]
- 1-amino-3-methylbutyl(2-(methoxycarbonyl)benzylcarbamothioyl)phosphinic acid; Homo sapiens, Rattus norvegicus, Sus scrofa [Grzywa 2010a]
- 1-amino-3-methylbutyl(benzylcarbamothioyl)phosphinic acid; Homo sapiens, Rattus norvegicus, Sus scrofa [Grzywa 2010a]
- 1-amino-3-methylbutyl(hexylcarbamothioyl)phosphinic acid; Sus scrofa, Homo sapiens, Rattus norvegicus [Grzywa 2008, Zhang 2008b, Grzywa 2010a]
- 1-amino-3-methylbutyl(methylcarbamothioyl)phosphinic acid; Sus scrofa, Homo sapiens, Rattus norvegicus [Grzywa 2008, Zhang 2008b, Grzywa 2010a]
- 1-amino-3-methylbutyl(phenethylcarbamothioyl)phosphinic acid; Homo sapiens, Rattus norvegicus, Sus scrofa [Grzywa 2010a]
- 1-amino-3-phenylpropyl(3-(methylthio)propylcarbamothioyl)phosphinic acid; Homo sapiens, Rattus norvegicus, Sus scrofa [Grzywa 2010a]
- 1-amino-3-phenylpropyl(4-(ethoxycarbonyl)benzylcarbamothioyl)phosphinic acid; Homo sapiens, Rattus norvegicus, Sus scrofa [Grzywa 2010a]
- 1-amino-3-phenylpropyl(4-methoxybenzylcarbamothioyl)phosphinic acid; Sus scrofa, Homo sapiens, Rattus norvegicus [Grzywa 2008, Zhang 2008b, Grzywa 2010a]
- 1-amino-3-phenylpropyl(benzylcarbamothioyl)phosphinic acid; Homo sapiens, Rattus norvegicus, Sus scrofa [Grzywa 2010a]
- 1-amino-3-phenylpropyl(propylcarbamothioyl)phosphinic acid; Homo sapiens, Rattus norvegicus, Sus scrofa [Grzywa 2010a]
- 1-amino-3-phenylpropylphosphonic acid mono-(2,3,5-trimethylphenyl) ester; Sus scrofa [Grzywa 2010b]
- 1-amino-3-phenylpropylphosphonic acid mono-(2,5-dimethylphenyl) ester; Sus scrofa [Grzywa 2010b]
- 1-amino-3-phenylpropylphosphonic acid mono-(3,4-dimethylphenyl) ester; Sus scrofa [Grzywa 2010b]
- 1-amino-3-phenylpropylphosphonic acid mono-(4-(1,1,3,3-tetramethyl)butylphenyl) ester; Sus scrofa [Grzywa 2010b]
- 1-amino-3-phenylpropylphosphonic acid mono-(4-carboxyphenyl) ester; Sus scrofa [Grzywa 2010b]
- 1-amino-3-phenylpropylphosphonic acid mono-(4-ethylphenyl) ester; Sus scrofa [Grzywa 2010b]
- 1-amino-3-phenylpropylphosphonic acid mono-(4-isopropylphenyl) ester; Sus scrofa [Grzywa 2010b]
- 1-amino-3-phenylpropylphosphonic acid mono-(4-methoxyphenyl) ester; Sus scrofa [Grzywa 2010b]
- 1-amino-3-phenylpropylphosphonic acid mono-(4-tert-butylphenyl) ester; Sus scrofa [Grzywa 2010b]
- 1-amino-3-phenylpropylphosphonic acid monophenyl ester; Sus scrofa [Grzywa 2010b]
- 1-amino-4-methylpentyl(benzylcarbamoyl)phosphinic acid; Homo sapiens [Zhang 2008b]
- 1-amino-4-methylpentyl(phenylcarbamoyl)phosphinic acid; Homo sapiens [Zhang 2008b]
- 1-aminobutyl(2-(methoxycarbonyl)phenethylcarbamothioyl)phosphinic acid; Homo sapiens, Rattus norvegicus, Sus scrofa [Grzywa 2010a]
- 1-aminobutyl(3-(methylthio)propylcarbamothioyl)phosphinic acid; Homo sapiens, Rattus norvegicus, Sus scrofa [Grzywa 2010a]
- 1-aminobutyl(4-(ethoxycarbonyl)phenethylcarbamothioyl)phosphinic acid; Homo sapiens, Rattus norvegicus, Sus scrofa [Grzywa 2010a]
- 1-aminobutyl(4-methoxybenzylcarbamothioyl)phosphinic acid; Sus scrofa, Homo sapiens [Grzywa 2008, Zhang 2008b]
- 1-aminobutyl(4-methoxyphenethylcarbamothioyl)phosphinic acid; Homo sapiens, Rattus norvegicus, Sus scrofa [Grzywa 2010a]
- 1-aminobutyl(benzylcarbamothioyl)phosphinic acid; Homo sapiens, Rattus norvegicus, Sus scrofa [Grzywa 2010a]
- 1-aminobutyl(phenethylcarbamothioyl)phosphinic acid; Sus scrofa, Homo sapiens, Rattus norvegicus [Grzywa 2008, Zhang 2008b, Grzywa 2010a]
- 1-aminoethyl(3-(methylthio)propylcarbamothioyl)phosphinic acid; Homo sapiens, Rattus norvegicus, Sus scrofa [Grzywa 2010a]
- 1-aminoethyl(4-(ethoxycarbonyl)benzylcarbamothioyl)phosphinic acid; Homo sapiens, Rattus norvegicus, Sus scrofa [Grzywa 2010a]
- 1-aminoethyl(4-methoxybenzylcarbamothioyl)phosphinic acid; Sus scrofa, Homo sapiens, Rattus norvegicus [Grzywa 2008, Zhang 2008b, Grzywa 2010a]
- 1-aminoethyl(benzylcarbamothioyl)phosphinic acid; Homo sapiens, Rattus norvegicus, Sus scrofa [Grzywa 2010a]
- 1-aminoethyl(phenethylcarbamothioyl)phosphinic acid; Sus scrofa, Homo sapiens, Rattus norvegicus [Grzywa 2008, Zhang 2008b, Grzywa 2010a]
- 1-aminoethylphosphonic acid mono-(2,3,5-trimethylphenyl) ester; Sus scrofa [Grzywa 2010b]
- 1-aminoethylphosphonic acid mono-(4-ethylphenyl) ester; Sus scrofa [Grzywa 2010b]
- 1-aminoethylphosphonic acid mono-(4-tert-butylphenyl) ester; Sus scrofa [Grzywa 2010b]
- 1-aminohexyl(4-methoxyphenethylcarbamothioyl)phosphinic acid; Sus scrofa [Grzywa 2008]
- 1-aminohexyl(phenethylcarbamothioyl)phosphinic acid; Sus scrofa [Grzywa 2008]
- 1-aminohexylphosphonic acid monophenyl ester; Sus scrofa [Grzywa 2010b]
- 1-aminopentyl(2-(methoxycarbonyl)benzylcarbamothioyl)phosphinic acid; Homo sapiens, Rattus norvegicus, Sus scrofa [Grzywa 2010a]
- 1-aminopentyl(3-(methylthio)propylcarbamothioyl)phosphinic acid; Homo sapiens, Rattus norvegicus, Sus scrofa [Grzywa 2010a]
- 1-aminopentyl(4-methoxybenzylcarbamothioyl)phosphinic acid; Homo sapiens, Rattus norvegicus, Sus scrofa [Zhang 2008b, Grzywa 2010a]
- 1-aminopentyl(benzylcarbamothioyl)phosphinic acid; Homo sapiens, Rattus norvegicus, Sus scrofa [Grzywa 2010a]
- 1-aminopentyl(phenethylcarbamothioyl)phosphinic acid; Homo sapiens, Rattus norvegicus, Sus scrofa [Zhang 2008b, Grzywa 2010a]
- 1-aminopentylphosphonic acid mono-(2,5-dimethylphenyl) ester; Sus scrofa [Grzywa 2010b]
- 1-aminopentylphosphonic acid mono-(3,4-dimethylphenyl) ester; Sus scrofa [Grzywa 2010b]
- 1-aminopentylphosphonic acid mono-(4-carboxyphenyl) ester; Sus scrofa [Grzywa 2010b]
- 1-aminopentylphosphonic acid mono-(4-methoxyphenyl) ester; Sus scrofa [Grzywa 2010b]
- 1-aminopentylphosphonic acid mono-(4-methylphenyl) ester; Sus scrofa [Grzywa 2010b]
- 1-aminopentylphosphonic acid monophenyl ester; Sus scrofa [Grzywa 2010b]
- 1-aminopropyl(3-(methylthio)propylcarbamothioyl)phosphinic acid; Homo sapiens, Rattus norvegicus, Sus scrofa [Grzywa 2010a]
- 1-aminopropylphosphonic acid mono-(2,5-dimethylphenyl) ester; Sus scrofa [Grzywa 2010b]
- 1-aminopropylphosphonic acid mono-(3,4-dimethylphenyl) ester; Sus scrofa [Grzywa 2010b]
- 1-aminopropylphosphonic acid mono-(4-carboxyphenyl) ester; Sus scrofa [Grzywa 2010b]
- 1-aminopropylphosphonic acid mono-(4-methylphenyl) ester; Sus scrofa [Grzywa 2010b]
- 1-aminopropylphosphonic acid mono-(4-tert-butylphenyl) ester; Sus scrofa [Grzywa 2010b]
- 1-methyl cyclohexan bestatin (i.e. BE15, strong inhibition); Homo sapiens [Saitoh 2006]
- 2',3-dinitro-3'-methoxy-flavone-8-acetic acid (75% inhibition at 1 mM); Homo sapiens [Bauvois 2003]
- 2',3-dinitro-5'-methoxy-flavone-8-acetic acid (80% inhibition at 1 mM); Homo sapiens [Bauvois 2003]
- 2',3-dinitroflavone-8-acetic acid; Homo sapiens [Mina-Osorio 2008]
- 2',3-dinitroflavone-8-acetic acid (reversible, competitive, selective, potent, and noncytotoxic inhibitor, 88% inhibition at 1 mM); Homo sapiens [Bauvois 2003]
- 2'-nitro-flavone-8-acetic acid (highly cytotoxic, 83% inhibition at 1 mM); Homo sapiens [Bauvois 2003]
- 2(S)-amino-5-methylpentanal; Homo sapiens [Bauvois 2006]
- 2(S)-benzyl-3-[hydroxy(1'(R)-aminoethyl)phosphinyl]propanoyl-L-3-iodotyrosine ([125I]-isotope, i.e. [125I]RB 129, highly potent and selective inhibitor, radiolabeled, study of binding properties and kinetics); Rattus norvegicus, Sus scrofa [Noble 2000]
- 2(S)-benzyl-3-[hydroxy(1'(R)-aminoethyl)phosphinyl]propanoyl-L-3-iodotyrosine (iodinated RB129); Rattus norvegicus [Jardinaud 2004]
- 2,2'-bipyridine (90% inhibition at 5 mM); Homo sapiens [McClellan 1980]
- 2,2'-dipyridyl; Sus scrofa [Nam 2010]
- 2,2'-dipyridyl (isozyme APN1); Bombyx mori [Adang 2004]
- 2,4-dihydroxy-6-phenethylbenzoic acid methyl ester (22.8% inhibition at 0.03 mM); Homo sapiens [Morikawa 2008b]
- 2,6-dihydroxy-4-methoxydihydrochalcone (14.8% inhibition at 0.03 mM); Homo sapiens [Morikawa 2008b]
- 2-(1-ethylcyclopentyl)ethanamine-CO-Tyr-Ile-His-Pro-Phe-OH (low potency inhibitor); Homo sapiens [Lukaszuk 2008]
- 2-([[(3S)-2,6-dioxo-3-[[(3,4,5-trimethoxyphenyl)carbonyl]amino]piperidin-1-yl]acetyl]amino)propaneperoxoic acid; Homo sapiens [Zhang 2008b]
- 2-[[(1-amino-3-methylbutyl)(hydroxy)phosphoryl]amino]-4-methylpentanoic acid; Homo sapiens [Zhang 2008b]
- 2-[[(1-amino-3-methylbutyl)(hydroxy)phosphoryl]methyl]-4-methylpentanoic acid; Homo sapiens [Zhang 2008b]
- 2-[[(1-amino-3-methylbutyl)hydroxyphosphinyl]methyl]-4-methylpentanoic acid ((R)-isomer and 1:1 ratio of the 2 diastereomers); Sus scrofa [Grembecka 2003]
- 2-[[(1-amino-3-phenylpropyl)(hydroxy)phosphoryl]methyl]-4-methylpentanoic acid; Homo sapiens [Zhang 2008b]
- 2-[[(1-amino-4-phenylbutyl)hydroxyphosphinyl]methyl]-3-(4-hydroxyphenyl)propionic acid; Sus scrofa [Grembecka 2003]
- 2-[[(1-amino-4-phenylbutyl)hydroxyphosphinyl]methyl]-3-phenylpropionic acid; Sus scrofa [Grembecka 2003]
- 2-[[(1-amino-4-phenylbutyl)hydroxyphosphinyl]methyl]-4-methylpentanoic acid; Sus scrofa [Grembecka 2003]
- 2-amino-1,4-dihydroisoquinolin-3(2H)-one; Homo sapiens [Zhang 2008b]
- 2-amino-1,4-dihydrophenanthren-3(2H)-one hydrochloride; Homo sapiens [Zhang 2008b]
- 2-amino-2-phenylethanethiol (IC50: 25 nM); Homo sapiens [Xu 2005]
- 2-amino-3-(benzyloxy)propane-1-thiol (IC50: 56 nM); Homo sapiens [Xu 2005]
- 2-amino-3-(methylsulfanyl)propane-1-thiol (IC50: 20 nM); Homo sapiens [Xu 2005]
- 2-amino-3-(methylsulfinyl)propane-1-thiol (IC50: 21 nM); Homo sapiens [Xu 2005]
- 2-amino-3-(tert-butylsulfanyl)propane-1-thiol (IC50: 40 nM); Homo sapiens [Xu 2005]
- 2-amino-3-cyclohexylpropane-1-thiol (IC50: 45 nM); Homo sapiens [Xu 2005]
- 2-amino-3-phenylpropane-1-thiol (IC50: 30 nM); Homo sapiens [Xu 2005]
- 2-amino-4-(methylsulfanyl)butane-1-thiol (IC50: 11 nM); Homo sapiens [Xu 2005]
- 2-amino-4-(methylsulfinyl)butane-1-thiol (IC50: 20 nM); Homo sapiens [Xu 2005]
- 2-amino-4-methylpentane-1-thiol (IC50: 22 nM); Homo sapiens [Xu 2005]
- 2-amino-4-methylsulfanyl-butane-1-thiol; Rattus norvegicus [Noble 2000]
- 2-amino-4-methylsulfonyl-butane-thiol (selective inhibitor of APN); Rattus norvegicus [Padia 2010]
- 2-amino-N-[(2R)-2-amino-3-phenylpropyl]acetamide hydrochloride; Sus scrofa [Shang 2008b]
- 2-cinnamamido-4-(3-nitrophenylamino)-4-oxobutanoic acid; Sus scrofa [Liu 2009a]
- 2-cinnamamido-4-(4-nitrophenylamino)-4-oxobutanoic acid; Sus scrofa [Liu 2009a]
- 2-cinnamamido-4-(dodecylamino)-4-oxobutanoic acid; Sus scrofa [Liu 2009a]
- 2-cinnamamido-4-(hexylamino)-4-oxobutanoic acid; Sus scrofa [Liu 2009a]
- 2-cinnamamido-4-(isopropylamino)-4-oxobutanoic acid; Sus scrofa [Liu 2009a]
- 2-cinnamamido-4-(naphthalene-1-ylamino)-4-oxobutanoic acid; Sus scrofa [Liu 2009a]
- 2-cinnamamido-4-(octylamino)-4-oxobutanoic acid; Sus scrofa [Liu 2009a]
- 2-cinnamamido-4-oxo-4-(pentylamino) butanoic acid; Sus scrofa [Liu 2009a]
- 2-cinnamamido-4-oxo-4-(phenylamino) butanoic acid; Sus scrofa [Liu 2009a]
- 2-cinnamamido-4-oxo-4-(propylamino) butanoic acid; Sus scrofa [Liu 2009a]
- 2-cinnamamido-N1-hydroxy-N4-(3-nitrophenyl)succinamide; Sus scrofa [Liu 2009a]
- 2-cinnamamido-N1-hydroxy-N4-(4-nitrophenyl)succinamide; Sus scrofa [Liu 2009a]
- 2-cinnamamido-N1-hydroxy-N4-(naphthalene-1-yl)succinamide; Sus scrofa [Liu 2009a]
- 2-cinnamamido-N1-hydroxy-N4-isopropylsuccinamide; Sus scrofa [Liu 2009a]
- 2-cinnamamido-N1-hydroxy-N4-octylsuccinamide; Sus scrofa [Liu 2009a]
- 2-cinnamamido-N1-hydroxy-N4-pentylsuccinamide; Sus scrofa [Liu 2009a]
- 2-cinnamamido-N1-hydroxy-N4-phenylsuccinamide; Sus scrofa [Liu 2009a]
- 2-cinnamamido-N1-hydroxy-N4-propylsuccinamide; Sus scrofa [Liu 2009a]
- 2-cinnamamido-N4-dodecyl-N1-hydroxysuccinamide; Sus scrofa [Liu 2009a]
- 2-cinnamamido-N4-hexyl-N1-hydroxysuccinamide; Sus scrofa [Liu 2009a]
- 2-hydroxy-1,4-dihydroisoquinolin-3(2H)-one; Homo sapiens [Zhang 2008b]
- 2-mercaptoethane sulfonic acid (80% residual activity at 10 mM); Homo sapiens [Hausheer 2011]
- 2-mercaptoethanol (21.6% inhibition at 10 mM; 78.4% residual activity in the presence of 10 mM); Bos taurus [Migita 2006]
- 2-{[(1-aminoethyl)(hydroxy)phosphoryl]methyl}decanoic acid; Homo sapiens [Zhang 2008b]
- 3,3'-dinitro-4'-methoxy-flavone-8-acetic acid (61% inhibition at 1 mM); Homo sapiens [Bauvois 2003]
- 3,3'-dinitroflavone-8-acetic acid (44% inhibition at 1 mM); Homo sapiens [Bauvois 2003]
- 3,4'-dinitroflavone-8-acetic acid (63% inhibition at 1 mM); Homo sapiens [Bauvois 2003]
- 3,4-dihydronaphthalen-2(1H)-one; Homo sapiens [Zhang 2008b]
- 3-(hydroperoxy(hydroxy)phosphino)-1,2,3,4-tetrahydronaphthalen-2-amine; Homo sapiens [Zhang 2008b]
- 3-[(1-amino-3-methylbutyl)(hydroxy)phosphoryl]propanoic acid; Homo sapiens [Zhang 2008b]
- 3-[(1-amino-3-methylbutyl)hydroxyphosphinyl]-propionic acid; Sus scrofa [Grembecka 2003]
- 3-[(1-amino-3-phenylpropyl)(hydroxy)phosphoryl]-2-(4-hydroxybenzyl)propanoic acid; Homo sapiens, Neisseria meningitidis [Zhang 2008b, Weglarz-Tomczak 2013]
- 3-[(1-amino-3-phenylpropyl)(hydroxy)phosphoryl]-2-benzylpropanoic acid; Homo sapiens, Neisseria meningitidis [Zhang 2008b, Weglarz-Tomczak 2013]
- 3-[(1-aminoethyl)(hydroxy)phosphoryl]-2-methylpropanoic acid; Homo sapiens [Zhang 2008b]
- 3-amino-1,2,3,4-tetrahydronaphthalene-2-carbohydroxamic acid; Sus scrofa [Albrecht 2006]
- 3-amino-1,2,3,4-tetrahydronaphthalene-2-phosphonic acid; Sus scrofa [Albrecht 2006]
- 3-amino-1-(2-phenylethyl)-3,4-dihydronaphthalen-2(1H)-one hydrochloride; Homo sapiens [Zhang 2008b]
- 3-amino-1-hydroxypropan-2-one derivatives; Homo sapiens [Bauvois 2006]
- 3-amino-2-(2-hydroxyphenyl)-4-oxo-4H-1-benzopyran-8-acetic acid methoxymethyl ester (highly cytotoxic, 19% inhibition at 1 mM); Homo sapiens [Bauvois 2003]
- 3-amino-2-hydroxypropionaldehyde derivatives; Homo sapiens [Bauvois 2006]
- 3-amino-2-tetralone; Sus scrofa [Albrecht 2006]
- 3-amino-2-tetralone derivatives; Homo sapiens [Bauvois 2006]
- 3-amino-2-tetralone derivatives (Ki: 0.000020 - 0.03 mM, not inhibitory or poor inhibitors to EC 3.4.11.7, EC 3.4.11.6, EC 3.4.11.1); Sus scrofa [Schalk 1994]
- 3-amino-2-tetralones; Homo sapiens [Xu 2005]
- 3-amino-3,4-dihydro-1H-naphthalen-2-one O-(2-phenylethyl)oxime; Sus scrofa [Albrecht 2006]
- 3-amino-3,4-dihydro-1H-naphthalen-2-one O-(3-phenylpropyl)oxime; Sus scrofa [Albrecht 2006]
- 3-amino-3,4-dihydro-1H-naphthalen-2-one O-(4-phenylbutyl)oxime; Sus scrofa [Albrecht 2006]
- 3-amino-3,4-dihydro-1H-naphthalen-2-one O-(5-phenylpentyl)oxime; Sus scrofa [Albrecht 2006]
- 3-amino-3,4-dihydro-1H-naphthalen-2-one O-benzyloxime; Sus scrofa [Albrecht 2006]
- 3-amino-3,4-dihydro-1H-naphthalen-2-one O-methyloxime; Sus scrofa [Albrecht 2006]
- 3-amino-3,4-dihydro-1H-naphthalen-2-one oxime; Sus scrofa [Albrecht 2006]
- 3-amino-3,4-dihydroquinolin-2(1H)-one hydrochloride; Homo sapiens [Zhang 2008b]
- 3-amino-flavone-8-acetic acid (33% inhibition at 1 mM); Homo sapiens [Bauvois 2003]
- 3-amino-N-[(2R)-2-amino-3-phenylpropyl]propionamide hydrochloride; Sus scrofa [Shang 2008b]
- 3-amino-N-hydroxy-1,2,3,4-tetrahydronaphthalene-2-carboxamide hydrochloride; Homo sapiens [Zhang 2008b]
- 3-nitro-2'-benzyloxy-flavone-8-acetic acid (cytotoxic, 76% inhibition at 1 mM); Homo sapiens [Bauvois 2003]
- 3-nitro-2'-carboxybenzyl-flavone-8-acetic acid (cytotoxic, 77% inhibition at 1 mM); Homo sapiens [Bauvois 2003]
- 3-nitro-2'-carboxymethyl-flavone-8-acetic acid (slightly cytotoxic, 66% inhibition at 1 mM); Homo sapiens [Bauvois 2003]
- 3-nitro-2'-chloro-flavone-8-acetic acid (slightly cytotoxic, 76% inhibition at 1 mM); Homo sapiens [Bauvois 2003]
- 3-nitro-2-(2-benzyloxyphenyl)-4-oxo-4H-1-benzopyran-8-acetic acid methoxymethyl ester (highly cytotoxic, 32% inhibition at 1 mM); Homo sapiens [Bauvois 2003]
- 3-nitro-2-(2-nitrophenyl)-4-oxo-4H-1-benzopyran-8-acetic acid methoxymethyl ester (highly cytotoxic, 48% inhibition at 1 mM); Homo sapiens [Bauvois 2003]
- 3-nitro-4'-methoxy-flavone-8-acetic acid (cytotoxic, 64% inhibition at 1 mM); Homo sapiens [Bauvois 2003]
- 3-nitro-flavone (30% inhibition at 1 mM); Homo sapiens [Bauvois 2003]
- 3-nitro-flavone-8-acetaldehyde (cytotoxic, 51% inhibition at 1 mM); Homo sapiens [Bauvois 2003]
- 3-nitroflavone-8-acetic acid (68% inhibition at 1 mM); Homo sapiens [Bauvois 2003]
- 4,7-dimethyl-1,10 phenanthroline; Plasmodium falciparum [Krishnamoorthy 2013]
- 4-((2R,3S)-2-amino-3-hydroxy-3-(4-nitrophenyl)-propanamido)butanoic acid; Sus scrofa [Yang 2009]
- 4-(2-(((1-aminobutyl)(hydroxy)phosphoryl)methanethioamido)ethyl)benzoic acid; Homo sapiens, Rattus norvegicus, Sus scrofa [Grzywa 2010a]
- 4-(2-amino-3-sulfanylpropyl)phenol (IC50: 45 nM); Homo sapiens [Xu 2005]
- 4-(2-chlorophenylamino)-2-cinnamamido-4-oxobutanoic acid; Sus scrofa [Liu 2009a]
- 4-(3-chlorophenylamino)-2-cinnamamido-4-oxobutanoic acid; Sus scrofa [Liu 2009a]
- 4-(4-chlorophenylamino)-2-cinnamamido-4-oxobutanoic acid; Sus scrofa [Liu 2009a]
- 4-(benzylamino)-2-cinnamamido-4-oxobutanoic acid; Sus scrofa [Liu 2009a]
- 4-(butylamino)-2-cinnamamido-4-oxobutanoic acid; Sus scrofa [Liu 2009a]
- 4-chloromercuribenzoate; Escherichia coli [Yoshimoto 1988]
- 4-chloromercuribenzoate (100% inhibition at 1 mM); Streptococcus salivarius [Midwinter R.G.; Pritchard 1994]
- 4-hydroxybestatin; Homo sapiens [Bauvois 2006]
- 5,6-dehydrokawain (17.7% inhibition at 0.03 mM); Homo sapiens [Morikawa 2008b]
- 5,7-dihydroxy-8-geranylflavanone (28.9% inhibition at 0.03 mM); Homo sapiens [Morikawa 2008b]
- 6-((2R,3S)-2-amino-3-hydroxy-3-(4-nitrophenyl)-propanamido)hexanoic acid; Sus scrofa [Yang 2009]
- 6-amino-N-[(2R)-2-amino-3-phenylpropyl]caproylamide hydrochloride; Sus scrofa [Shang 2008b]
- 6-hydroxy-6-oxo-N-1,3-thiazol-2-yl-N2-[(3,4,5-trimethoxyphenyl)carbonyl]-L-norleucinamide; Homo sapiens [Zhang 2008b]
- 6-hydroxy-N-(methoxycarbonyl)-6-oxo-N2-[(3,4,5-trimethoxyphenyl)carbonyl]-L-norleucinamide; Homo sapiens [Zhang 2008b]
- 6-hydroxy-N-(methoxycarbonyl)-N-methyl-6-oxo-N2-[(3,4,5-trimethoxyphenyl)carbonyl]-L-norleucinamide; Homo sapiens [Zhang 2008b]
- 6-oxidanyl-6-oxidanylidene-N-[(3,4,5-trimethoxyphenyl)carbonyl]-L-norleucyl-N-hydroxyglycinamide; Homo sapiens [Zhang 2008b]
- 7,4'-dihydroxy-5-methoxyflavanone (14.4% inhibition at 0.03 mM); Homo sapiens [Morikawa 2008b]
- 7-methoxy-5-hydroxy-8-geranylflavanone (17.0% inhibition at 0.03 mM); Homo sapiens [Morikawa 2008b]
- 8-hydroxyquinoline; Homo sapiens [Bauvois 2006]
- 8-hydroxyquinoline (91% inhibition at 3 mM); Homo sapiens [McClellan 1980]
- 9-(4-hydroxyphenyl)-1,10-phenanthroline; Plasmodium falciparum [Krishnamoorthy 2013]
- [(3S)-2,6-dioxo-3-(phenylalanylamino)piperidin-1-yl]acetic acid; Sus scrofa [Li 2010]
- [(3S)-2,6-dioxo-3-(tyrosylamino)piperidin-1-yl]acetic acid; Sus scrofa [Li 2010]
- [(3S)-2,6-dioxo-3-(valylamino)piperidin-1-yl]acetic acid; Sus scrofa [Li 2010]
- [(3S)-2,6-dioxo-3-[[(3,4,5-trimethoxyphenyl)carbonyl]amino]piperidin-1-yl]acetic acid; Homo sapiens [Zhang 2008b]
- [(3S)-3-(alanylamino)-2,6-dioxopiperidin-1-yl]acetic acid; Sus scrofa [Li 2010]
- [(3S)-3-(glycylamino)-2,6-dioxopiperidin-1-yl]acetic acid; Sus scrofa [Li 2010]
- [(3S)-3-(isoleucylamino)-2,6-dioxopiperidin-1-yl]acetic acid; Sus scrofa [Li 2010]
- [(3S)-3-(leucylamino)-2,6-dioxopiperidin-1-yl]acetic acid; Sus scrofa [Li 2010]
- [(3S)-3-(lysylamino)-2,6-dioxopiperidin-1-yl]acetic acid; Sus scrofa [Li 2010]
- [(3S)-3-{[(2S)-2-amino-2-(pyrrolidin-2-yl)acetyl]amino}-2,6-dioxopiperidin-1-yl]acetic acid; Sus scrofa [Li 2010]
- [1-amino-2-(cyclohexylamino)ethyl]phosphonic acid; Homo sapiens, Neisseria meningitidis serogroup B [Weglarz-Tomczak 2016]
- [1-amino-3-(4-hydroxyphenyl)propyl]phosphonic acid; Homo sapiens [Zhang 2008b]
- [3-[(1-amino-ethyl)-hydroxy-phosphinoyl]-2-phenyl-propionylamino]-phenyl-acetic acid; Rattus norvegicus [Noble 2000]
- [3-nitro-2-(2-nitrophenyl)-4-oxo-4H-chromen-8-yl]acetic acid (IC50: 0.025 mM); Homo sapiens [Xu 2005]
- [[(1-amino-3-methylbutyl)(hydroxy)phosphoryl]amino]acetic acid; Homo sapiens [Zhang 2008b]
- [amino(cyclobutyl)methyl]phosphonic acid; Homo sapiens [Zhang 2008b]
- [amino(cyclohexyl)methyl]phosphonic acid; Homo sapiens [Zhang 2008b]
- [amino(cyclopropyl)methyl]phosphonic acid; Homo sapiens [Zhang 2008b]
- [amino(phenyl)methyl](1-amino-3-phenylpropyl)phosphinic acid; Homo sapiens [Zhang 2008b]
- [amino(phenyl)methyl](1-hydroxy-3-methylbutyl)phosphinic acid; Homo sapiens, Rattus norvegicus, Sus scrofa [Zhang 2008b, Grzywa 2010a]

References:
[Luciani 1998] Luciani, N.; Marie-Claire, C.; Ruffet, E.; Beaumont, A.; Roques, B.P.; Fournie-Zaluski, M.C. Characterization of Glu350 as a critical residue involved in the N-terminal amine binding site of aminopeptidase N (EC 3.4.11.2): insights into its mechanism of action (1998), Biochemistry, 37, 686-692.
[Schalk 1994] Schalk, C.; d'Orchymont, H.; Jauch, M.F.; Tarnus, C. 3-Amino-2-tetralone derivatives: novel potent and selective inhibitors of aminopeptidase-M (EC 3.4.11.2) (1994), Arch. Biochem. Biophys., 311, 42-46.
[Terashima 1995] Terashima, H.; Bunnett, N.W. Purification and characterization of aminopeptidase M from muscle and mucosa of the pig intestine (1995), J. Gastroenterol., 30, 696-704.
[Tate 1985] Tate, S.S. Microvillus membrane peptidases that catalyze hydrolysis of cysteinylglycine and its derivatives (1985), Methods Enzymol., 113, 471-484.
[Midwinter R.G.; Pritchard 1994] Midwinter R.G.; Pritchard, G.G. Aminopeptidase N from Streptococcus salivarius subsp. thermophilus NCDO 573: purification and properties (1994), J. Appl. Bacteriol., 77, 288-295.
[Huang 1997] Huang, K.; Takahara, S.; Kinouchi, T.; Takeyama, M.; Ishida, T.; Ueyama, H.; Nishi, K.; Ohkubo, I. Alanyl aminopeptidase from human seminal plasma: purification, characterization, and immunohistochemical localization in the male genital tract (1997), J. Biochem., 122, 779-787.
[McClellan 1980] McClellan, J.B.; Garner, C.W. Purification and properties of human intestine alanine aminopeptidase (1980), Biochim. Biophys. Acta, 613, 160-167.
[Hua 1998] Hua, G.; Tsukamoto, K.; Taguchi, R.; Tomita, M.; Miyajima, S.; Ikezawa, H. Characterization of aminopeptidase N from the brush border membrane of the larvae midgut of silkworm, Bombyx mori as a zinc enzyme [published erratum appears in Biochim Biophys Acta 1998 Sep 8;1387(1-2):486 (1998), Biochim. Biophys. Acta, 1383, 301-310.
[Yoshimoto 1988] Yoshimoto, T.; Tamesa, Y.; Gushi, K.; Murayama, N.; Tsuru, D. An aminopeptidase N from Escherichia coli HB1010: Purification and demonstration that the enzyme possesses arylamidase and peptidase activities (1988), Agric. Biol. Chem., 52, 217-225.
[Noble 2000] Noble, F.; Luciani, N.; Da Nacimento, S.; Lai-Kuen, R.; Bischoff, L.; Chen, H.; Fournie-Zaluski, M.C.; Roques, B.P. Binding propeties of a highly potent and selecive iodinated aminopeptidase N inhibitor appropriate for radioautography (2000), FEBS Lett., 467, 81-86.
[Contreras-Rodriguez 2003] Contreras-Rodriguez, A.; Ramirez-Zavala, B.; Contreras, A.; Schurig, G.G.; Sriranganathan, N.; Lopez-Merino, A. Purification and characterization of an immunogenic aminopeptidase of Brucella melitensis (2003), Infect. Immun., 71, 5238-5244.
[Byun 2001] Byun, T; Tang, M.; Sloma, A.; Brown, K.M.; Marumoto, C.; Fujii, M.; Blinkovsky, A.M. Aminopeptidase from Sphingomonas capsulata (2001), J. Biol. Chem., 276, 17902-17907.
[Grembecka 2003] Grembecka, J.; Mucha, A.; Cierpicki, T.; Kafarski, P. The most potent organophosphorus inhibitors of leucine aminopeptidase. Structure-based design, chemistry, and activity (2003), J. Med. Chem., 46, 2641-2655.
[Bauvois 2003] Bauvois, B.; Puiffe, M.L.; Bongui, J.B.; Paillat, S.; Monneret, C.; Dauzonne, D. Synthesis and biological evaluation of novel flavone-8-acetic acid derivatives as reversible inhibitors of aminopeptidase N/CD13 (2003), J. Med. Chem., 46, 3900-3913.
[Jardinaud 2004] Jardinaud, F.; Banisadr, G.; Noble, F.; Melik-Parsadaniantz, S.; Chen, H.; Dugave, C.; Laplace, H.; Rostene, W.; Fournie-Zaluski, M.C.; Roques, B.P.; Popovici, T. Ontogenic and adult whole body distribution of aminopeptidase N in rat investigated by in vitro autoradiography (2004), Biochimie, 86, 105-113.
[Saitoh 2006] Saitoh, Y.; Koizumi, K.; Minami, T.; Sekine, K.; Sakurai, H.; Saiki, I. A derivative of aminopeptidase inhibitor (BE15) has a dual inhibitory effect of invasion and motility on tumor and endothelial cells (2006), Biol. Pharm. Bull., 29, 709-712.
[Yamauchi 2001] Yamauchi, Y.; Ejiri, Y.; Tanaka, K. Purification of an aminopeptidase preferentially releasing N-terminal alanine from cucumber leaves and its identification as a plant aminopeptidase N (2001), Biosci. Biotechnol. Biochem., 65, 2802-2805.
[Migita 2006] Migita, K.; Nishimura, T. Purification and characterization of a Cl--activated aminopeptidase from bovine skeletal muscle (2006), Biosci. Biotechnol. Biochem., 70, 1110-1117.
[Umetsu 2003] Umetsu, H.; Arai, M.; Ota, T.; Kudo, R.; Sugiura, H.; Ishiyama, H.; Sasaki, K. Purification and properties of an aminopeptidase from the mid-gut gland of scallop (Patinopecten yessoensis) (2003), Comp. Biochem. Physiol. B, 136B, 935-942.
[Xu 2005] Xu, W.; Li, Q. Progress in the development of aminopeptidase N (APN/CD13) inhibitors (2005), Curr. Med. Chem., 5, 281-301.
[Adang 2004] Adang, M.J. Insect aminopeptidase N (2004), Handbook of Proteolytic Enzymes (Barrett, J. ; Rawlings, N. D. ; Woessner, J. F. , eds. ), 1, 296-299.
[Butler 2004] Butler, M.J. Aminopeptidase N (Streptomyces lividans) (2004), Handbook of Proteolytic Enzymes (Barrett, J. ; Rawlings, N. D. ; Woessner, J. F. , eds. ), 1, 322-323.
[Jamadar 2003] Jamadar, V.K.; Jamdar, S.N.; Dandekar, S.P.; Harikumar, P. Purification and characterization of aminopeptidase from chicken intestine (2003), J. Food Sci., 68, 438-443.
[Fetterer 2005] Fetterer, R.H.; Miska, K.B.; Barfield, R.C. Partial purification and characterization of an aminopeptidase from Eimeria tenella (2005), J. Parasitol., 91, 1280-1286.
[Kunii 2005] Kunii, R.; Nemoto, E.; Kanaya, S.; Tsubahara, T.; Shimauchi, H. Expression of CD13/aminopeptidase N on human gingival fibroblasts and up-regulation upon stimulation with interleukin-4 and interleukin-13 (2005), J. Periodontal Res., 40, 138-146.
[Bauvois 2006] Bauvois, B.; Dauzonne, D. Aminopeptidase-N/CD13 (EC 3.4.11.2) inhibitors: chemistry, biological evaluations, and therapeutic prospects (2006), Med. Res. Rev., 26, 88-130.
[Kasman 2005] Kasman, L.M. CD13/aminopeptidase N and murine cytomegalovirus infection (2005), Virology, 334, 1-9.
[Albrecht 2006] Albrecht, S.; Defoin, A.; Salomon, E.; Tarnus, C.; Wetterholm, A.; Haeggstroem, J.Z. Synthesis and structure activity relationships of novel non-peptidic metallo-aminopeptidase inhibitors (2006), Bioorg. Med. Chem., 14, 7241-7257.
[Hatanaka 2007] Hatanaka, T.; Arima, J.; Uraji, M.; Uesugi, Y.; Iwabuchi, M. Characterization, cloning, sequencing, and expression of an aminopeptidase N from Streptomyces sp. TH-4 (2007), Appl. Microbiol. Biotechnol., 74, 347-356.
[Contreras-Rodriguez 2006] Contreras-Rodriguez, A.; Seleem, M.N.; Schurig, G.G.; Sriranganathan, N.; Boyle, S.M.; Lopez-Merino, A. Cloning, expression and characterization of immunogenic aminopeptidase N from Brucella melitensis (2006), FEMS Immunol. Med. Microbiol., 48, 252-256.
[Vanderheyden 2006] Vanderheyden, P.M.; Demaegdt, H.; Swales, J.; Lenaerts, P.J.; De Backer, J.P.; Vogel, L.K.; Vauquelin, G. Synergistic inhibition of the enzymatic activity of aminopeptidase N by divalent metal ion chelators (2006), Fundam. Clin. Pharmacol., 20, 613-619.
[Grzywa 2008] Grzywa, R.; Oleksyszyn, J. First synthesis of alpha-aminoalkyl-(N-substituted)thiocarbamoyl-phosphinates: inhibitors of aminopeptidase N (APN/CD13) with the new zinc-binding group (2008), Bioorg. Med. Chem. Lett., 18, 3734-3736.
[Shang 2008b] Shang, L.; Wang, Q.; Fang, H.; Mu, J.; Wang, X.; Yuan, Y.; Wang, B.; Xu, W. Novel 3-phenylpropane-1,2-diamine derivates as inhibitors of aminopeptidase N (APN) (2008), Bioorg. Med. Chem., 16, 9984-9990.
[Li 2009b] Li, X.; Wang, Y.; Wu, J.; Li, Y.; Wang, Q.; Xu, W. Novel aminopeptidase N inhibitors derived from antineoplaston AS2-5 (Part II) (2009), Bioorg. Med. Chem., 17, 3061-3071.
[Morikawa 2008b] Morikawa, T.; Funakoshi, K.; Ninomiya, K.; Yasuda, D.; Miyagawa, K.; Matsuda, H.; Yoshikawa, M. Medicinal foodstuffs. XXXIV. Structures of new prenylchalcones and prenylflavanones with TNF-alpha and aminopeptidase N inhibitory activities from Boesenbergia rotunda (2008), Chem. Pharm. Bull., 56, 956-962.
[Zhang 2008b] Zhang, X.; Xu, W. Aminopeptidase N (APN/CD13) as a target for anti-cancer agent design (2008), Curr. Med. Chem., 15, 2850-2865.
[Lukaszuk 2008] Lukaszuk, A.; Demaegdt, H.; Szemenyei, E.; Toth, G.; Tymecka, D.; Misicka, A.; Karoyan, P.; Vanderheyden, P.; Vauquelin, G.; Tourwe, D. Beta-homo-amino acid scan of angiotensin IV (2008), J. Med. Chem., 51, 2291-2296.
[Mina-Osorio 2008] Mina-Osorio, P. The moonlighting enzyme CD13: old and new functions to target (2008), Trends Mol. Med., 14, 361-371.
[Bhosale 2010] Bhosale, M.; Pande, S.; Kumar, A.; Kairamkonda, S.; Nandi, D. Characterization of two M17 family members in Escherichia coli, Peptidase A and Peptidase B (2010), Biochem. Biophys. Res. Commun., 395, 76-81.
[Grzywa 2010a] Grzywa, R.; Oleksyszyn, J.; Salvesen, G.S.; Drag, M. Identification of very potent inhibitor of human aminopeptidase N (CD13) (2010), Bioorg. Med. Chem. Lett., 20, 2497-2499.
[Yang 2009] Yang, K.; Wang, Q.; Su, L.; Fang, H.; Wang, X.; Gong, J.; Wang, B.; Xu, W. Design and synthesis of novel chloramphenicol amine derivatives as potent aminopeptidase N (APN/CD13) inhibitors (2009), Bioorg. Med. Chem., 17, 3810-3817.
[Liu 2009a] Liu, Y.; Shang, L.; Fang, H.; Zhu, H.; Mu, J.; Wang, Q.; Wang, X.; Yuan, Y.; Xu, W. Design, synthesis, and preliminary studies of the activity of novel derivatives of N-cinnamoyl-L-aspartic acid as inhibitors of aminopeptidase N/CD13 (2009), Bioorg. Med. Chem., 17, 7398-7404.
[Grzywa 2010b] Grzywa, R.; Sokol, A.M.; Sienczyk, M.; Radziszewicz, M.; Kosciolek, B.; Carty, M.P.; Oleksyszyn, J. New aromatic monoesters of alpha-aminoaralkylphosphonic acids as inhibitors of aminopeptidase N/CD13 (2010), Bioorg. Med. Chem., 18, 2930-2936.
[Hausheer 2011] Hausheer, F.H.; Parker, A.R.; Petluru, P.N.; Jair, K.W.; Chen, S.; Huang, Q.; Chen, X.; Ayala, P.Y.; Shanmugarajah, D.; Kochat, H. Mechanistic study of BNP7787-mediated cisplatin nephroprotection: modulation of human aminopeptidase N (2011), Cancer Chemother. Pharmacol., 67, 381-391.
[Cui 2010] Cui, S.X.; Qu, X.J.; Gao, Z.H.; Zhang, Y.S.; Zhang, X.F.; Zhao, C.R.; Xu, W.F.; Li, Q.B.; Han, J.X. Targeting aminopeptidase N (APN/CD13) with cyclic-imide peptidomimetics derivative CIP-13F inhibits the growth of human ovarian carcinoma cells (2010), Cancer Lett., 292, 153-162.
[Li 2010] Li, Q.; Fang, H.; Wang, X.; Xu, W. Novel cyclic-imide peptidomimetics as aminopeptidase N inhibitors. Structure-based design, chemistry and activity evaluation. II (2010), Eur. J. Med. Chem., 45, 1618-1626.
[Padia 2010] Padia, S.H.; Howell, N.L.; Kemp, B.A.; Fournie-Zaluski, M.C.; Roques, B.P.; Carey, R.M. Intrarenal aminopeptidase N inhibition restores defective angiotensin II type 2-mediated natriuresis in spontaneously hypertensive rats (2010), Hypertension, 55, 474-480.
[Nam 2010] Nam, E.; Lee, C. Contribution of the porcine aminopeptidase N (CD13) receptor density to porcine epidemic diarrhea virus infection (2010), Vet. Microbiol., 144, 41-50.
[Weglarz-Tomczak 2013] Weglarz-Tomczak, E.; Poreba, M.; Byzia, A.; Berlicki, L.; Nocek, B.; Mulligan, R.; Joachimiak, A.; Drag, M.; Mucha, A. An integrated approach to the ligand binding specificity of Neisseria meningitidis M1 alanine aminopeptidase by fluorogenic substrate profiling, inhibitory studies and molecular modeling (2013), Biochimie, 95, 419-428.
[Krishnamoorthy 2013] Krishnamoorthy, M.; Achary, A. Exploration of Sitagliptin as a potential inhibitor for the M1 Alanine aminopeptidase enzyme in Plasmodium falciparum using computational docking (2013), Bioinformation, 9, 293-298.
[Pillay 2013] Pillay, D.; Boulange, A.F.; Coustou, V.; Baltz, T.; Coetzer, T.H. Recombinant expression and biochemical characterisation of two alanyl aminopeptidases of Trypanosoma congolense (2013), Exp. Parasitol., 135, 675-684.
[Shibata 2016] Shibata, M.; Koike, M.; Kusumi, S.; Sato, N.; Uchiyama, Y. A specific tripeptidyl substrate for tripeptidyl peptidase activity is effectively hydrolyzed by alanyl aminopeptidase/aminopeptidase N/CD13 in the rat kidney (2016), Arch. Histol. Cytol., 76, 1-8 .
[Weglarz-Tomczak 2016] Weglarz-Tomczak, E.; Berlicki, L.; Pawelczak, M.; Nocek, B.; Joachimiak, A.; Mucha, A. A structural insight into the P1S1 binding mode of diaminoethylphosphonic and phosphinic acids, selective inhibitors of alanine aminopeptidases (2016), Eur. J. Med. Chem., 117, 187-196 .